MNXR173489: alpha-Pinene monooxygenase

Reaction: (1R,5R)-alpha-pinene (MNXM1364658) + O2 (MNXM735438) + 2 e(-) (MNXM861) = pinocarveol (MNXM6386) + H2O (WATER)
Not balanced or not checked.
Compounds:
- (1R,5R)-alpha-pinene (MNXM1364658; chebi:28261), C10H16, charge 0, SMILES CC1=CC[C@@H]2C[C@H]1C2(C)C
- O2 (MNXM735438; chebi:15379), O2, charge 0, SMILES O=O
- e(-) (MNXM861; chebi:10545)
- pinocarveol (MNXM6386; chebi:26137), C10H16O, charge 0, SMILES C=C1C(O)CC2CC1C2(C)C
- H2O (WATER; mnx:WATER), H2O, charge 0, SMILES [H]O[H]
EC numbers: 1.14.-.-

The same reaction in each source database:
- ModelSEED rxn15610 (alpha-Pinene monooxygenase; R06404): O2 + 2 H+ + (+)-alpha-Pinene + 2 e- = H2O + Pinocarveol
